Pathway: NAD(+) biosynthesis
Organism: Rhodobacter capsulatus (Rhodopseudomonas capsulata)

Class: Cofactor biosynthesis

Sub-pathway: NAD(+) from deamido-NAD(+) (L-Gln route)
Step 1 of 1: Glutamine-dependent NAD(+) synthetase, gene nadE, UniProt Q03638, EC 6.3.5.1
  deamido-NAD(+) + L-glutamine + ATP + H2O = L-glutamate + AMP + diphosphate + NAD(+) + H(+) [RHEA:24384]
  Function: Catalyzes the ATP-dependent amidation of deamido-NAD to form NAD. Uses L-glutamine as a nitrogen source.
  Evidence for the pathway: by sequence model
